Metformin (part 2 of 3)
Mus musculus, Comparative Toxicogenomics Database, MeSH D008687

- Metformin inhibits the reaction [[sodium arsenate results in increased abundance of Arsenic] which results in increased expression of MTR mRNA] (PMID 37759824)
- Metformin inhibits the reaction [Arsenic Trioxide results in increased expression of MYZAP mRNA] (PMID 29095437)
- Metformin inhibits the reaction [Arsenic Trioxide results in decreased expression of NAGLU mRNA] (PMID 29095437)
- Metformin inhibits the reaction [[Streptozocin co-treated with Dietary Fats] results in decreased expression of NDUFS8 mRNA] (PMID 37337224)
- Metformin promotes the reaction [[Streptozocin co-treated with Niacinamide] results in increased expression of NFE2L2 protein] (PMID 37120126)
- NOS1 protein affects the susceptibility to Metformin (PMID 20847317)
- NOS2 protein results in increased susceptibility to Metformin (PMID 24770553)
- Metformin inhibits the reaction [Olanzapine results in increased expression of NPY mRNA] (PMID 32652086)
- Metformin promotes the reaction [[Streptozocin co-treated with Niacinamide] results in increased expression of NQO1 mRNA] (PMID 37120126)
- Metformin binds to and results in increased activity of NR1I2 protein (PMID 33049310)
- NR1I2 protein affects the susceptibility to [Pregnenolone Carbonitrile co-treated with Metformin] (PMID 21920351)
- Deoxyglucose promotes the reaction [Metformin inhibits the reaction [Arsenic Trioxide results in increased expression of PARP1 protein modified form]] (PMID 29095437)
- Metformin inhibits the reaction [Arsenic Trioxide results in increased expression of PARP1 protein modified form] (PMID 29095437)
- Metformin inhibits the reaction [Bucladesine results in increased expression of PCK1 mRNA] (PMID 24428821)
- Metformin inhibits the reaction [PPARGC1A protein results in increased expression of PCK1 mRNA] (PMID 22117073)
- [imeglimin co-treated with Metformin] results in decreased expression of PDCD1 mRNA (PMID 37314160)
- Metformin inhibits the reaction [Arsenic Trioxide results in increased expression of PDRG1 mRNA] (PMID 29095437)
- [Metformin co-treated with Glucose] affects the localization of PDX1 protein (PMID 16489446)
- PFKFB1 gene mutant form inhibits the reaction [Metformin results in decreased abundance of Glucose-6-Phosphate metabolite] (PMID 31974165)
- PFKFB1 gene mutant form inhibits the reaction [Metformin results in increased abundance of Glyceraldehyde 3-Phosphate metabolite] (PMID 31974165)
- Metformin inhibits the reaction [Arsenic Trioxide results in decreased expression of PGM2 mRNA] (PMID 29095437)
- Metformin inhibits the reaction [Arsenic Trioxide results in increased expression of PHLDA3 mRNA] (PMID 29095437)
- Metformin inhibits the reaction [Arsenic Trioxide results in decreased expression of PIAS2 mRNA] (PMID 29095437)
- Metformin inhibits the reaction [Olanzapine results in decreased expression of PIK3R1 mRNA] (PMID 32652086)
- Metformin inhibits the reaction [Arsenic Trioxide results in increased expression of PILRA mRNA] (PMID 29095437)
- Metformin inhibits the reaction [Dietary Fats results in decreased expression of PINK1 protein] (PMID 36592823)
- [imeglimin co-treated with Metformin] results in decreased expression of PLAC8 mRNA (PMID 37314160)
- Metformin inhibits the reaction [Arsenic Trioxide results in increased expression of PMM2 mRNA] (PMID 29095437)
- Metformin inhibits the reaction [Olanzapine results in decreased expression of POMC mRNA] (PMID 32652086)
- PON1 gene mutant form results in increased susceptibility to Metformin (PMID 26945512)
- Metformin inhibits the reaction [Streptozocin results in decreased expression of PPARA mRNA] (PMID 23927877)
- [Rosiglitazone co-treated with Metformin] results in increased expression of PPARA mRNA (PMID 20823565)
- [Rosiglitazone co-treated with Metformin] results in increased expression of PPARA protein (PMID 20823565)
- dorsomorphin inhibits the reaction [Metformin results in increased expression of PPARGC1A mRNA] (PMID 24428821)
- Metformin inhibits the reaction [Bucladesine results in increased expression of PPARGC1A mRNA] (PMID 24428821)
- Metformin inhibits the reaction [Glucose results in decreased expression of PPARGC1A protein] (PMID 23090186)
- Metformin inhibits the reaction [PPARGC1A protein results in decreased expression of TNFSF12 mRNA] (PMID 22117073)
- Metformin inhibits the reaction [[Streptozocin co-treated with Dietary Fats] results in decreased expression of PPARGC1A protein] (PMID 37337224)
- PRKAA1 protein affects the reaction [Metformin results in increased expression of PPARGC1A mRNA] (PMID 24428821)
- PRKAA2 protein affects the reaction [Metformin results in increased expression of PPARGC1A mRNA] (PMID 24428821)
- SIRT1 mutant form inhibits the reaction [Metformin results in increased expression of PPARGC1A mRNA] (PMID 24428821)
- Metformin inhibits the reaction [Arsenic Trioxide results in increased expression of PPM1D mRNA] (PMID 29095437)
- Metformin inhibits the reaction [[Streptozocin co-treated with Dietary Fats] results in decreased expression of and results in decreased phosphorylation of PRKAA1 protein] (PMID 37337224)
- Metformin inhibits the reaction [[Streptozocin co-treated with Dietary Fats] results in decreased expression of PRKAA1 mRNA] (PMID 37337224)
- Metformin results in increased phosphorylation of and results in increased activity of PRKAA1 protein (PMID 19052259)
- [PRKAA1 gene co-treated with PRKAA2 gene] affects the susceptibility to Metformin (PMID 31974165)
- [[PRKAA1 gene co-treated with PRKAA2 gene] affects the susceptibility to Metformin] which results in decreased abundance of Adenosine Triphosphate (PMID 31974165)
- [PRKAA1 gene mutant form co-treated with PRKAA2 gene mutant form] affects the susceptibility to Metformin (PMID 31974165)
- [[PRKAA1 gene mutant form co-treated with PRKAA2 gene mutant form] affects the susceptibility to Metformin] which results in increased abundance of Glucose-6-Phosphate (PMID 31974165)
- Metformin inhibits the reaction [[Streptozocin co-treated with Dietary Fats] results in decreased expression of PRKAA2 mRNA] (PMID 37337224)
- Metformin results in increased phosphorylation of and results in increased activity of PRKAA2 protein (PMID 19052259)
- PRKAA2 protein affects the susceptibility to Metformin (PMID 20847317)
- Metformin inhibits the reaction [Olanzapine results in increased expression of PRKAG2 mRNA] (PMID 32652086)
- Metformin inhibits the reaction [Dietary Fats results in decreased expression of PRKN protein] (PMID 36592823)
- Metformin inhibits the reaction [Ethinyl Estradiol results in decreased expression of RAB11A protein] (PMID 34058177)
- Metformin inhibits the reaction [Arsenic Trioxide results in decreased expression of RAD51C mRNA] (PMID 29095437)
- Metformin inhibits the reaction [[Streptozocin co-treated with Niacinamide] results in increased phosphorylation of RELA protein] (PMID 37120126)
- Metformin inhibits the reaction [Arsenic Trioxide results in decreased expression of RHOBTB1 mRNA] (PMID 29095437)
- Metformin inhibits the reaction [Arsenic Trioxide results in increased expression of RNASEL mRNA] (PMID 29095437)
- 3-benzyl-5-((2-nitrophenoxy)methyl)dihydrofuran-2(3H)-one inhibits the reaction [Metformin inhibits the reaction [lipopolysaccharide, E coli O55-B5 results in increased phosphorylation of RPS6KB1 protein]] (PMID 29859833)
- dorsomorphin inhibits the reaction [Metformin inhibits the reaction [lipopolysaccharide, E coli O55-B5 results in increased phosphorylation of RPS6KB1 protein]] (PMID 29859833)
- Metformin inhibits the reaction [lipopolysaccharide, E coli O55-B5 results in increased phosphorylation of RPS6KB1 protein] (PMID 29859833)
- [imeglimin co-treated with Metformin] results in decreased expression of RUNX2 mRNA (PMID 37314160)
- Metformin inhibits the reaction [Arsenic Trioxide results in increased expression of SCD3 mRNA] (PMID 29095437)
- Metformin inhibits the reaction [[Streptozocin co-treated with Dietary Fats] results in decreased expression of SDHB mRNA] (PMID 37337224)
- [Metformin co-treated with Rotenone] results in increased expression of SESN2 protein (PMID 26031332)
- Metformin inhibits the reaction [Ethinyl Estradiol results in decreased phosphorylation of SIRT1 protein] (PMID 34058177)
- Metformin inhibits the reaction [Glucose results in decreased expression of SIRT1 protein] (PMID 23090186)
- Metformin inhibits the reaction [[Streptozocin co-treated with Dietary Fats] results in decreased expression of SIRT1 protein] (PMID 37337224)
- SIRT3 promotes the reaction [Metformin inhibits the reaction [Cisplatin affects the localization of SLC2A4 protein]] (PMID 36800006)
- SIRT3 protein inhibits the reaction [Metformin results in decreased abundance of Adenosine Triphosphate] (PMID 23166782)
- SIRT3 protein results in decreased susceptibility to Metformin (PMID 23166782)
- Metformin inhibits the reaction [Arsenic Trioxide results in increased expression of SKP2 mRNA] (PMID 29095437)
- [Ethinyl Estradiol co-treated with Metformin] results in decreased expression of SLC10A1 mRNA (PMID 34058177)
- [Metformin co-treated with Ethinyl Estradiol] results in decreased expression of SLC10A1 protein (PMID 34058177)
- Metformin inhibits the reaction [Ethinyl Estradiol results in decreased expression of SLC10A2 protein] (PMID 34058177)
- Metformin inhibits the reaction [Rosiglitazone results in increased activity of SLC15A1 protein] (PMID 22108913)
- Ondansetron inhibits the reaction [SLC22A2 protein results in increased uptake of Metformin] (PMID 24001450)
- SLC22A2 protein results in increased uptake of Metformin (PMID 24001450)
- Metformin inhibits the reaction [[sodium arsenate results in increased abundance of Arsenic] which results in increased expression of SLC25A20 mRNA] (PMID 37759824)
- Metformin inhibits the reaction [Arsenic Trioxide results in decreased expression of SLC25A37 mRNA] (PMID 29095437)
- Metformin inhibits the reaction [[sodium arsenate results in increased abundance of Arsenic] which results in increased expression of SLC2A2 mRNA] (PMID 37759824)
- Metformin inhibits the reaction [[Dietary Sugars co-treated with Dietary Fats co-treated with Streptozocin] results in decreased expression of SLC2A4 protein] (PMID 31743741)
- Cadmium inhibits the reaction [SLC47A1 protein results in increased uptake of Metformin] (PMID 27871888)
- Ondansetron inhibits the reaction [SLC47A1 protein results in increased uptake of Metformin] (PMID 24001450)
- SLC47A1 protein affects the abundance of Metformin (PMID 21991918)
- SLC47A1 protein results in increased uptake of Metformin (PMID 24001450, 27871888)
- [Ethinyl Estradiol co-treated with Metformin] results in decreased expression of SLCO1A4 mRNA (PMID 34058177)
- [imeglimin co-treated with Metformin] results in decreased expression of SNAI1 mRNA (PMID 37314160)
- Metformin inhibits the reaction [[Streptozocin co-treated with Niacinamide] results in decreased activity of SOD1 protein] (PMID 37120126)
- Metformin inhibits the reaction [Dietary Fats results in increased expression of SQSTM1 protein] (PMID 36592823)
- Buthionine Sulfoximine inhibits the reaction [Metformin inhibits the reaction [Hydrogen Peroxide results in increased cleavage of SREBF2 protein]] (PMID 29499335)
- Metformin inhibits the reaction [Hydrogen Peroxide results in increased cleavage of SREBF2 protein] (PMID 29499335)
- Metformin inhibits the reaction [Arsenic Trioxide results in increased expression of SRR mRNA] (PMID 29095437)
- Metformin inhibits the reaction [Arsenic Trioxide results in increased expression of ST3GAL2 mRNA] (PMID 29095437)
- [imeglimin co-treated with Metformin] results in decreased expression of SULF1 mRNA (PMID 37314160)
- Metformin inhibits the reaction [Arsenic Trioxide results in decreased expression of TAF15 mRNA] (PMID 29095437)
- Metformin inhibits the reaction [[Dietary Sugars co-treated with Dietary Fats co-treated with Streptozocin] results in decreased phosphorylation of TBC1D4 protein] (PMID 31743741)
- Metformin inhibits the reaction [Folic Acid results in increased expression of TGFB1 mRNA] (PMID 29380373)
- Metformin inhibits the reaction [Folic Acid results in increased expression of TGFB1 protein] (PMID 29380373)
- Metformin inhibits the reaction [[Streptozocin co-treated with Niacinamide] results in increased expression of TGFB1 mRNA] (PMID 37120126)
- Metformin inhibits the reaction [[Streptozocin co-treated with Niacinamide] results in increased expression of TGFB1 protein] (PMID 37120126)
- Metformin inhibits the reaction [Arsenic Trioxide results in decreased expression of TIMP3 mRNA] (PMID 29095437)
- [imeglimin co-treated with Metformin] results in decreased expression of TNC mRNA (PMID 37314160)
- dorsomorphin inhibits the reaction [Metformin inhibits the reaction [Lipopolysaccharides results in increased expression of TNF protein]] (PMID 28096963)
- Metformin inhibits the reaction [Carbon Tetrachloride results in increased expression of TNF protein] (PMID 24717679)
- Metformin inhibits the reaction [lipopolysaccharide, E coli O55-B5 results in increased expression of TNF protein] (PMID 29859833)
- Metformin inhibits the reaction [Lipopolysaccharides results in increased expression of TNF protein] (PMID 28096963)
- Metformin inhibits the reaction [Olanzapine results in increased expression of TNF protein] (PMID 32652086)
- Metformin inhibits the reaction [Rotenone results in increased expression of TNF mRNA] (PMID 32189544)
- Metformin inhibits the reaction [[Streptozocin co-treated with Niacinamide] results in increased expression of TNF mRNA] (PMID 37120126)
- Metformin inhibits the reaction [[Streptozocin co-treated with Niacinamide] results in increased expression of TNF protein] (PMID 37120126)
- Metformin inhibits the reaction [Streptozocin results in increased expression of TNF protein] (PMID 28259689)
- [imeglimin co-treated with Metformin] results in decreased expression of TNFRSF18 mRNA (PMID 37314160)
- Metformin inhibits the reaction [Arsenic Trioxide results in increased expression of TRIM21 mRNA] (PMID 29095437)
- Metformin inhibits the reaction [Arsenic Trioxide results in decreased expression of TRIM39 mRNA] (PMID 29095437)
- Metformin inhibits the reaction [Arsenic Trioxide results in decreased expression of TRPC1 mRNA] (PMID 29095437)
- Metformin inhibits the reaction [Glucose results in increased expression of TXNIP mRNA] (PMID 31974165)
- Metformin inhibits the reaction [Arsenic Trioxide results in increased expression of UAP1L1 mRNA] (PMID 29095437)
- Metformin inhibits the reaction [Arsenic Trioxide results in decreased expression of UBE2B mRNA] (PMID 29095437)
- Metformin inhibits the reaction [[Streptozocin co-treated with Dietary Fats] results in decreased expression of UQCRB mRNA] (PMID 37337224)
- Metformin inhibits the reaction [Arsenic Trioxide results in increased expression of VPS53 mRNA] (PMID 29095437)
- Metformin inhibits the reaction [Rotenone results in increased expression of XBP1 mRNA] (PMID 32189544)
- Metformin inhibits the reaction [Arsenic Trioxide results in decreased expression of ZBTB21 mRNA] (PMID 29095437)
- Metformin inhibits the reaction [Dietary Fats results in increased expression of ZFP57 protein] (PMID 36375515)
- Metformin inhibits the reaction [Arsenic Trioxide results in increased expression of ZFP715 mRNA] (PMID 29095437)
- Metformin inhibits the reaction [Arsenic Trioxide results in decreased expression of ZFP982 mRNA] (PMID 29095437)

Effects on cell and tissue processes:
- Metformin results in decreased activation of protein kinase B activity, in Muscle, Skeletal, Muscle Cells, Cell Line (PMID 34302933)
- Metformin inhibits the reaction [[[sodium arsenate results in increased abundance of Arsenic] which affects amino acid metabolic process] which results in decreased abundance of Arginine], in Plasma (PMID 37759824)
- Metformin inhibits the reaction [[[sodium arsenate results in increased abundance of Arsenic] which affects amino acid metabolic process] which results in decreased abundance of Glycine], in Plasma (PMID 37759824)
- Metformin inhibits the reaction [[[sodium arsenate results in increased abundance of Arsenic] which affects amino acid metabolic process] which results in decreased abundance of Isoleucine], in Plasma (PMID 37759824)
- Metformin inhibits the reaction [[[sodium arsenate results in increased abundance of Arsenic] which affects amino acid metabolic process] which results in decreased abundance of Leucine], in Plasma (PMID 37759824)
- Metformin inhibits the reaction [[[sodium arsenate results in increased abundance of Arsenic] which affects amino acid metabolic process] which results in decreased abundance of Lysine], in Plasma (PMID 37759824)
- Metformin inhibits the reaction [[[sodium arsenate results in increased abundance of Arsenic] which affects amino acid metabolic process] which results in decreased abundance of Methionine], in Plasma (PMID 37759824)
- Metformin inhibits the reaction [[[sodium arsenate results in increased abundance of Arsenic] which affects amino acid metabolic process] which results in decreased abundance of methionine sulfoxide], in Plasma (PMID 37759824)
- Metformin inhibits the reaction [[[sodium arsenate results in increased abundance of Arsenic] which affects amino acid metabolic process] which results in decreased abundance of Taurine], in Plasma (PMID 37759824)
- Metformin inhibits the reaction [[[sodium arsenate results in increased abundance of Arsenic] which affects amino acid metabolic process] which results in decreased abundance of Threonine], in Plasma (PMID 37759824)
- dorsomorphin inhibits the reaction [Metformin results in increased AMP-activated protein kinase activity], in Heart (PMID 28096963)
- [[Glucose co-treated with S 4048 co-treated with Metformin] results in increased positive regulation of protein autophosphorylation] which results in increased AMP-activated protein kinase activity, in Liver, Hepatocytes, Cells, Cultured (PMID 31974165)
- Metformin results in increased AMP-activated protein kinase activity, in Heart (PMID 28096963)
- Metformin inhibits the reaction [[[Streptozocin co-treated with Dietary Fats] affects ATP metabolic process] which results in decreased abundance of Adenosine Triphosphate], in Epididymis, Adipose Tissue, White, Adipocytes (PMID 37337224)
- [Ethinyl Estradiol co-treated with Metformin] affects bile acid metabolic process, in Plasma (PMID 34058177)
- [[Ethinyl Estradiol co-treated with Metformin] affects bile acid metabolic process] which results in increased abundance of Cholic Acid, in Plasma (PMID 34058177)
- [[Ethinyl Estradiol co-treated with Metformin] affects bile acid metabolic process] which results in increased abundance of Taurochenodeoxycholic Acid, in Plasma (PMID 34058177)
- [[Ethinyl Estradiol co-treated with Metformin] affects bile acid metabolic process] which results in increased abundance of taurohyodeoxycholic acid, in Plasma (PMID 34058177)
- [[Ethinyl Estradiol co-treated with Metformin] affects bile acid metabolic process] which results in increased abundance of tauromuricholic acid, in Plasma (PMID 34058177)
- [[Ethinyl Estradiol co-treated with Metformin] affects bile acid metabolic process] which results in increased abundance of ursodoxicoltaurine, in Plasma (PMID 34058177)
- Metformin affects bile acid metabolic process, in Plasma (PMID 34058177)
- [Metformin affects bile acid metabolic process] which results in increased abundance of Chenodeoxycholic Acid, in Plasma (PMID 34058177)
- Metformin promotes the reaction [[Ethinyl Estradiol affects bile acid metabolic process] which results in increased abundance of Bile Acids and Salts], in Plasma (PMID 34058177)
- Metformin promotes the reaction [[Ethinyl Estradiol affects bile acid metabolic process] which results in increased abundance of Taurocholic Acid], in Plasma (PMID 34058177)
- Metformin promotes the reaction [[Ethinyl Estradiol affects bile acid metabolic process] which results in increased abundance of tauromuricholic acid], in Plasma (PMID 34058177)
- [Ethinyl Estradiol co-treated with Metformin] results in decreased bile acid secretion, in Liver (PMID 34058177)
- [[Ethinyl Estradiol co-treated with Metformin] results in decreased bile acid secretion] which results in decreased secretion of Cholic Acid, in Liver (PMID 34058177)
- [[Ethinyl Estradiol co-treated with Metformin] results in decreased bile acid secretion] which results in decreased secretion of muricholic acid, in Liver (PMID 34058177)
- [[Ethinyl Estradiol co-treated with Metformin] results in decreased bile acid secretion] which results in decreased secretion of Taurocholic Acid, in Liver (PMID 34058177)
- [[Ethinyl Estradiol co-treated with Metformin] results in decreased bile acid secretion] which results in decreased secretion of Taurodeoxycholic Acid, in Liver (PMID 34058177)
- [[Ethinyl Estradiol co-treated with Metformin] results in decreased bile acid secretion] which results in decreased secretion of Taurolithocholic Acid, in Liver (PMID 34058177)
- [[Ethinyl Estradiol co-treated with Metformin] results in decreased bile acid secretion] which results in decreased secretion of tauromuricholic acid, in Liver (PMID 34058177)
- [[Ethinyl Estradiol co-treated with Metformin] results in decreased bile acid secretion] which results in decreased secretion of ursodoxicoltaurine, in Liver (PMID 34058177)
- Metformin results in increased bile acid secretion, in Liver (PMID 34058177)
- [Metformin results in increased bile acid secretion] which results in increased secretion of Cholic Acid, in Liver (PMID 34058177)
- [Metformin results in increased bile acid secretion] which results in increased secretion of muricholic acid, in Liver (PMID 34058177)
- [Metformin results in increased bile acid secretion] which results in increased secretion of Taurochenodeoxycholic Acid, in Liver (PMID 34058177)
- [Metformin results in increased bile acid secretion] which results in increased secretion of Taurocholic Acid, in Liver (PMID 34058177)
- [Metformin results in increased bile acid secretion] which results in increased secretion of Taurodeoxycholic Acid, in Liver (PMID 34058177)
- [Metformin results in increased bile acid secretion] which results in increased secretion of tauromuricholic acid, in Liver (PMID 34058177)
- [Metformin results in increased bile acid secretion] which results in increased secretion of ursodoxicoltaurine, in Liver (PMID 34058177)
- Metformin inhibits the reaction [[Streptozocin co-treated with Niacinamide] results in decreased cell redox homeostasis], in Kidney (PMID 37120126)
- Metformin inhibits the reaction [Carbon Tetrachloride results in increased cellular lipid catabolic process], in Liver (PMID 24717679)
- Metformin affects the reaction [[protosappanin A co-treated with MYH6 protein modified form] affects cellular respiration], in Spleen, Dendritic Cells (PMID 31078745)
- Metformin inhibits the reaction [AGT protein results in increased cholesterol biosynthetic process], in Aorta (PMID 29499335)
- Metformin inhibits the reaction [AGT protein results in increased cholesterol biosynthetic process], in Liver (PMID 29499335)
- Metformin inhibits the reaction [[[Dietary Sugars co-treated with Dietary Fats co-treated with Streptozocin] results in increased cholesterol biosynthetic process] which results in increased abundance of Cholesterol], in Serum (PMID 31743741)
- Metformin inhibits the reaction [Hydrogen Peroxide results in increased cholesterol biosynthetic process], in Aorta, Myocytes, Smooth Muscle, Cell Line, Intracellular Space (PMID 29499335)
